Molecular mechanism of ZNF326-mediated regulation of Wnt signalling
ZNF326 promotes malignant phenotype of glioma by up-regulating HDAC7 expression and activating Wnt pathway. Xinmiao Yu, et al. J Exp Clin Cancer Res. 2019;38:40. PMC6350303, F9

Schematic diagram of the molecular mechanism of ZNF326-mediated regulation of Wnt signalling

Text mining of the figure suggests these Homo sapiens genes: ZNF326, AXIN1, APC, HDAC7, TCF4, CAT
Text mining of the figure suggests these Mus musculus genes: Axin1, Apc, Hdac7, Tcf4, Cat
